Caption: Erchen Decoction could inhibit excessive lipolysis and improve lipid metabolism disorders by regulating the IRS1/AKT/PKA/HSL signaling pathway in white adipose tissue of ZDF rats. The delay in developing obesity was related to changes in gut microbiota composition and function in ZDF rats.
Paper: The Effects of Erchen Decoction on Gut Microbiota and Lipid Metabolism Disorders in Zucker Diabetic Fatty Rats. Tian Zhao, et al. Front Pharmacol. 2021;12:647529. PMC8339961, F0
Pathway figure: Effects of Erchen Decoction on Gut Microbiota and Lipid Metabolism Disorders in Zucker Diabetic Fatty Rats
